Reaction: threo-3-methyl-L-aspartate(1-) (CHEBI:58724) => mesaconate(2-) (CHEBI:36986) + ammonium (CHEBI:28938)

Catalytic residues:
- His194 (His194 in PDB 1kcz chain A, CATH 3.20.20.120): electrostatic stabiliser
- Lys331 (Lys331 in PDB 1kcz chain A, CATH 3.20.20.120): electrostatic stabiliser, proton acceptor, proton donor
- Asp238 (Asp238 in PDB 1kcz chain A, CATH 3.20.20.120): metal ligand
- Glu273 (Glu273 in PDB 1kcz chain A, CATH 3.20.20.120): metal ligand
- Gln172 (Gln172 in PDB 1kcz chain A, CATH 3.20.20.120): electrostatic stabiliser
- Asp307 (Asp307 in PDB 1kcz chain A, CATH 3.20.20.120): metal ligand
- Gln329 (Gln329 in PDB 1kcz chain A, CATH 3.20.20.120): electrostatic stabiliser

Mechanism proposal 1 (rating 3 of 3): Lys 331 acts as a general base to remove the 3-proton from 3-methyl aspartate to generate an enolic intermediate. An Mg(II) cation and His 194 provide positive charges to stabilise the accumulation of negative charge on the substrate carboxyl group during the formation of this intermediate. Collapse of the enolate leads to elimination of ammonia in an E1cB mechanism.
Step 1. Lys331 abstracts the alpha proton from the substrate.
Step 2. The negatively charged intermediate collapses, eliminating ammonia.
Step 3. Inferred return step, using the product ammonia as the base.
Chemical components: inferred reaction step, unimolecular elimination by the conjugate base, proton transfer, assisted keto-enol tautomerisation
References: (PMID:11748244); (PMID:11796115); (PMID:19670200); (PMID:23905011); (PMID:1420191)

The enzyme is methylaspartate ammonia-lyase (EC 4.3.1.2), M-CSA entry 468. Reference protein:  (Q05514) of Clostridium tetanomorphum.
Methylasparate ammonium lyase (MAL) is involved in the methylaspartate cycle and catalyses the formation of the alpha,beta-unsaturated bond by the reversible anti elimination of ammonia from L-threo-beta-methylaspartate (L-threo-(2S,3S)-3-methylaspartate) to give mesaconate. It can also use L-erythro-beta-methylaspartate (L-erythro-(2S,3R)-3-methylaspartate), L-aspartate, fumarate and ethylfumarate as substrates. It will also catalyse the stereo- and regioselective addition of ammonia to several derivatives of mesaconic acid to give a limited number of homochiral substituted aspartic acids. The structure of MAL is similar to that of members of the enolase superfamily, which all catalyse removal of a proton alpha to a carboxylic acid as the first step in their mechanism.
